Phosphatidylinositols
Bos taurus, Comparative Toxicogenomics Database, MeSH D010716

Interactions in context:
- SMPD1 protein affects the reaction [Phosphatidylinositols results in increased abundance of Ceramides] (PMID 20061541)
